Lipopolysaccharide biosynthesis in Ralstonia pickettii (strain 12J)

Class: Bacterial outer membrane biogenesis

Member: 2-dehydro-3-deoxyphosphooctonate aldolase, gene kdsA (Rpic_0970), UniProt B2U9C1, EC 2.5.1.55
  D-arabinose 5-phosphate + phosphoenolpyruvate + H2O = 3-deoxy-alpha-D-manno-2-octulosonate-8-phosphate + phosphate [RHEA:14053]
  Location: Cytoplasm
  Evidence for the pathway: by sequence model
Member: 3-deoxy-manno-octulosonate cytidylyltransferase, gene kdsB (Rpic_2809), UniProt B2UB84, EC 2.7.7.38
  3-deoxy-alpha-D-manno-oct-2-ulosonate + CTP = CMP-3-deoxy-beta-D-manno-octulosonate + diphosphate [RHEA:23448]
  Location: Cytoplasm
  Evidence for the pathway: by sequence model
